Reaction: H+ + NADPH + 5beta-Androstane-17beta-ol-3-one <-> NADP+ + 5beta-Androstane-3beta,17beta-diol (SABIO-RK)

Oryctolagus cuniculus: carbonyl reductase (NADPH) (EC 1.1.1.184).
  5beta-Androstane-17beta-ol-3-one + NADPH + H+ => 5beta-Androstane-3beta,17beta-diol + NADP+; rate law Michaelis-Menten; pH 5, 25 °C; concentration(NADPH) 8e-05 M, Vmax 9.5e-06 mol s^-1 g^-1, concentration(5beta-Androstane-17beta-ol-3-one) 0 to 0.001 M, Km(5beta-Androstane-17beta-ol-3-one) 5.3e-05 M